Heterotrimeric G protein complex (GNAI1, GNB4, GNG2)
Homo sapiens, CORUM

Synonyms: GNAI1-GNB4-GNG2 complex; G protein alpha-beta-gamma trimer; G-protein alphai1-beta4-gamma2 complex
Functions: heterotrimeric G-protein complex; signal transduction; regulation of G protein-coupled receptor signaling pathway
Cell line: Sf9 cells
Purification: coimmunoprecipitation
Reference: PMID 25733868

Subunits (3):
- GNAI1 (G protein subunit alpha i1): Guanine nucleotide-binding protein G(i) subunit alpha-1
- GNB4 (G protein subunit beta 4): Guanine nucleotide-binding protein subunit beta-4
- GNG2 (G protein subunit gamma 2): Guanine nucleotide-binding protein G(I)/G(S)/G(O) subunit gamma-2
